Aspirin attenuates liver fibrosis by suppressing TGFB1/Smad signaling
Aspirin attenuates liver fibrosis by suppressing TGF-β1/Smad signaling. Yimin Sun, et al. Mol Med Rep. 2022 May;25(5):181. PMC8972277, F5

Schematic diagram illustrating the mechanism underlying the protective effect of aspirin against liver fibrosis through suppression of the TGF-β1/Smad2/Smad3 signaling pathway. HSC, hepatic stellate cell; TAA, thioacetamide; α-SMA, α-smooth muscle actin; RI, TGF-β receptor I; RII, TGF-β receptor II; ECM, extracellular matrix.

Possible Homo sapiens genes, matched automatically to the figure's text: SMAD2, SMAD4, SMAD3
